ORC2 (Homo sapiens): relations recorded in Comparative Toxicogenomics Database
Pathway Commons computed the links between genes from records about chemicals. Many just mean that two genes share a chemical or a treatment in the cited papers.

ORC2 has its expression controlled by INS [PMID 28628672].
ORC2 is affected by 2-methylcholine [PMID 21179406]; 3-isobutyl-1-methyl-7H-xanthine [PMID 28628672]; 4,4'-sulfonyldiphenol [PMID 28628672]; CGP 52608 [PMID 28238834]; FR900359 [PMID 37730182]; Nicotine [PMID 16949557]; Resveratrol [PMID 23557933]; aflatoxin B1 [PMID 27153756]; all-trans-retinoic acid [PMID 15498508]; aristolochic acid A [PMID 33212167]; atrazine [PMID 22378314, 22982499, 25929836]; benzo[a]pyrene diol epoxide I [PMID 20018196, 20382639, 26238291]; bisphenol A [PMID 28628672]; coumarin [PMID 35688186]; dexamethasone [PMID 28628672]; doxorubicin [PMID 29803840]; ethyl methanesulfonate [PMID 23649840]; formaldehyde [PMID 23649840]; indometacin [PMID 28628672]; methyl methanesulfonate [PMID 23649840]; progesterone [PMID 18497975]; quercetin [PMID 21632981, 23727915]; sunitinib [PMID 31533062]; tamibarotene [PMID 15498508]; zoledronic acid [PMID 28871336].
ORC2 is in a complex with RORA.